Pathway: L-histidine biosynthesis
Organism: Shewanella sp. (strain MR-4)

Class: Amino-acid biosynthesis

Sub-pathway: L-histidine from 5-phospho-alpha-D-ribose 1-diphosphate
Step 4 of 9: 1-(5-phosphoribosyl)-5-[(5-phosphoribosylamino)methylideneamino] imidazole-4-carboxamide isomerase, gene hisA (Shewmr4_1795), UniProt Q0HJ98, EC 5.3.1.16
  1-(5-phospho-beta-D-ribosyl)-5-[(5-phospho-beta-D-ribosylamino)methylideneamino]imidazole-4-carboxamide = 5-[(5-phospho-1-deoxy-D-ribulos-1-ylimino)methylamino]-1-(5-phospho-beta-D-ribosyl)imidazole-4-carboxamide [RHEA:15469]
  Location: Cytoplasm
  Evidence for the pathway: by sequence model
Step 5 of 9: Imidazole glycerol phosphate synthase subunit HisF, gene hisF (Shewmr4_1794), UniProt Q0HJ99, EC 4.3.2.10
  5-[(5-phospho-1-deoxy-D-ribulos-1-ylimino)methylamino]-1-(5-phospho-beta-D-ribosyl)imidazole-4-carboxamide + L-glutamine = D-erythro-1-(imidazol-4-yl)glycerol 3-phosphate + 5-amino-1-(5-phospho-beta-D-ribosyl)imidazole-4-carboxamide + L-glutamate + H(+) [RHEA:24793]
  Location: Cytoplasm
  Evidence for the pathway: by sequence model
